Relations of Homo sapiens PEX14 in Comparative Toxicogenomics Database, through Pathway Commons
Gene-to-gene relations here were derived automatically, often by joining two papers through a shared chemical. They need not mean that one gene acts on the other.

PEX14 is affected by (+)-catechin [PMID 24763279]; 4,4'-sulfonyldiphenol [PMID 34186270]; Aflatoxin B2 alpha [PMID 30157460]; Arsenic [PMID 25304211]; Butylparaben [PMID 17121429]; CGP 52608 [PMID 28238834]; FR900359 [PMID 37730182]; Mercury [PMID 16823088]; Selenium [PMID 19244175]; aflatoxin B1 [PMID 28458013, 30157460]; benzo[a]pyrene [PMID 27901495, 32234424]; benzo[a]pyrene diol epoxide I [PMID 19150397]; benzo[e]pyrene [PMID 30157460]; caffeine [PMID 35688186]; cobalt dichloride [PMID 19376846]; copper(II) sulfate [PMID 19549813]; coumarin [PMID 35688186]; cyclosporin A [PMID 25562108]; cylindrospermopsin [PMID 24921660]; doxorubicin [PMID 29803840]; ivermectin [PMID 32959892]; methapyrilene [PMID 30157460]; methylparaben [PMID 17121429]; quercetin [PMID 35688186]; sodium arsenite [PMID 16507463].
PEX14 is affected by valproic acid [PMID 17292431, 25979313, 29154799].
PEX14 is in a complex with RORA.